Ligand: Clocortolone
Organism: Homo sapiens

Receptors in cell-cell communication lists:
1. NR3C1 (Glucocorticoid receptor): listed by MetaLinksDB; metabolite binding; score 800; metabolite activation